Text mining of the figure suggests these Homo sapiens genes: IGF1, IGF1R, SRC

Caption: Proposed model for cross-talk of IGF1 and integrin signaling. A, regulation of IGF1 signaling via integrin signaling-associated molecules. In the presence of a mechanical stimulus, IGF-1R undergoes integrin-dependent activation and phosphorylation of downstream targets AKT and ERK. Integrins can potentiate ligand-induced IGF1 signaling via SRC-mediated AKT and ERK activation or through FAK-mediated IGF1R, AKT, and ERK activation. Our study also reveals that FAK not only functions as a downstream target of both integrins and IGF1R but also modulates the response of IGF1R to IGF1. B, IGF1 and shear stress-induced synergism of IGF1 and integrin signaling. IGF1 induces physical association of IGF1R and integrins, bringing receptor complexes together to generate a signaling hub that potentially amplifies pro-survival and pro-proliferation signals.
Paper: Regulation of Ligand and Shear Stress-induced Insulin-like Growth Factor 1 (IGF1) Signaling by the Integrin Pathway. Candice G. T. Tahimic, et al. J Biol Chem. 2016 Apr 8;291(15):8140-8149. PMC4825016, F7
Pathway figure: Proposed model for cross-talk of IGF1 and integrin signaling
